Selenocysteinyl-tRNA(Sec) biosynthesis in Burkholderia mallei (strain NCTC 10229)

Class: Aminoacyl-tRNA biosynthesis

Sub-pathway: L-seryl-tRNA(Sec) from L-serine and tRNA(Sec)
Step 1 of 1: Serine--tRNA ligase, gene serS (BMA10229_A2626), UniProt A2S9G4, EC 6.1.1.11
  tRNA(Ser) + L-serine + ATP = L-seryl-tRNA(Ser) + AMP + diphosphate + H(+) [RHEA:12292]
  tRNA(Sec) + L-serine + ATP = L-seryl-tRNA(Sec) + AMP + diphosphate + H(+) [RHEA:42580]
  Location: Cytoplasm
  Evidence for the pathway: by sequence model
